Curated chemical-gene interactions, Comparative Toxicogenomics Database
Organism: Anopheles gambiae

Interactions in context:
- ACE-1 protein mutant form promotes the reaction [PARA protein mutant form results in decreased susceptibility to the compound] (PMID 25471264)
- PARA protein mutant form results in decreased susceptibility to the compound (PMID 25471264)

Effects on cell and tissue processes:
- [Pesticides results in decreased response to pyrethroid] which results in decreased susceptibility to the compound (PMID 28168834)

Compound: decamethrin (MeSH C017180)
